A biosynthetic gene cluster
Organism: Pseudomonas sp. 2663 (NCBI taxon 764483)
Biosynthetic class: NRPS, Type I; PKS
Locus: HM047288.1
Annotation: completeness unknown, quality questionable, entry retired (Duplicate of BGC0000995).

Genes, in cluster order
ADH01476.1 (119 aa, + strand): hypothetical protein
ADH01477.1 (591 aa, + strand): hypothetical protein
ADH01478.1 (535 aa, + strand): OmpA family protein
ADH01479.1 (1162 aa, + strand): ImcF-related family protein
ADH01480.1 (119 aa, + strand): hypothetical protein
ADH01481.1 (257 aa, - strand): integrase
fr9A (ADH01482.1; 294 aa, + strand): transcriptional regulator
fr9B (ADH01483.1; 360 aa, + strand): acyltransferase. predicted role: biosynthetic; domain order PKS_AT
fr9C (ADH01484.1; 5061 aa, + strand): putative type-I PKS. predicted role: biosynthetic; domain order FkbH - PKS_KS(Trans-AT-KS) - Trans-AT_docking - PKS_KR - ACP - PKS_KS(Trans-AT-KS) - PP-binding - ACP - PKS_KS(Trans-AT-KS) - PP-binding - Condensation_LCL
fr9D (ADH01485.1; 1770 aa, + strand): putative mixed polyketide synthase/non-ribosomal peptide synthetase. predicted role: biosynthetic; domain order Condensation_Starter - AMP-binding - PP-binding - PKS_KS(Trans-AT-KS)
fr9E (ADH01486.1; 1188 aa, + strand): polyketide synthase. predicted role: biosynthetic, additional; domain order PKS_DH2 - PKS_KR - cMT
fr9F (ADH01487.1; 4904 aa, + strand): polyketide synthase. predicted role: biosynthetic; domain order ACP - PKS_ER - PKS_KS(Trans-AT-KS) - Trans-AT_docking - PKS_DH2 - PS - PKS_KR - ACP - PKS_KS(Trans-AT-KS) - PKS_DHt - PKS_DH2 - PKS_KR - cMT - PP-binding - PKS_KS(Trans-AT-KS) - Trans-AT_docking
fr9G (ADH01488.1; 3017 aa, + strand): polyketide synthase. predicted role: biosynthetic; domain order PKS_DH2 - PKS_KR - PP-binding - PKS_KS(Trans-AT-KS) - Trans-AT_docking - PKS_KR - Trans-AT_docking - PKS_KR - PP-binding
fr9H (ADH01489.1; 2662 aa, + strand): type I polyketide synthase. predicted role: biosynthetic; domain order PKS_KS(Trans-AT-KS) - PKS_DHt - ECH - ACP_beta - ACP_beta - ACP_beta - PKS_KS(Trans-AT-KS) - Trans-AT_docking
fr9I (ADH01490.1; 3052 aa, + strand): type I polyketide synthase. predicted role: biosynthetic; domain order PKS_KR - PP-binding - PP-binding - PKS_KS(Trans-AT-KS) - Trans-AT_docking - PKS_DH2 - PS - PP-binding - PKS_KS(Trans-AT-KS) - Trans-AT_docking
fr9J (ADH01491.1; 296 aa, + strand): malonyl CoA-acyl carrier protein transacylase. predicted role: biosynthetic; domain order PKS_AT
fr9K (ADH01492.1; 429 aa, + strand): putative hydroxymethylglutaryl-coenzyme A synthase. predicted role: biosynthetic, additional
fr9L (ADH01493.1; 251 aa, + strand): probable enoyl-CoA hydratase. predicted role: biosynthetic, additional; domain order ECH
fr9M (ADH01494.1; 79 aa, + strand): acyl carrier protein. predicted role: biosynthetic, additional; domain order PP-binding
fr9N (ADH01495.1; 421 aa, + strand): beta-ketoacyl synthase. predicted role: biosynthetic; domain order PKS_KS(Trans-AT-KS)
fr9O (ADH01496.1; 377 aa, + strand): malonyl CoA-acyl carrier protein transacylase. predicted role: biosynthetic; domain order PKS_AT
fr9P (ADH01497.1; 341 aa, + strand): dioxygenase. predicted role: biosynthetic, additional
fr9Q (ADH01498.1; 145 aa, + strand): hypothetical protein
fr9R (ADH01499.1; 482 aa, + strand): cytochrome P450. predicted role: biosynthetic, additional; domains p450
fr9S (ADH01500.1; 152 aa, + strand): acetyltransferase
fr9T (ADH01501.1; 467 aa, + strand): diguanylate cyclase. predicted role: biosynthetic, additional
ADH01502.1 (92 aa, + strand): histone family protein DNA-binding protein. predicted role: other
ADH01503.1 (342 aa, - strand): integrase. predicted role: other

Assembly line
Module Unk01 on fr9D (NRPS type1): adenylation selecting threonine

References: PMID 21291275

This cluster makes FR901464 (MIBiG BGC0001096).

Compounds
FR901464: C27H41NO8, 507.2832 Da; SMILES C[C@H]1C[C@H]([C@H](O[C@H]1C/C=C(\C)/C=C/[C@@H]2[C@H]([C@@]3(C[C@@](O2)(C)O)CO3)O)C)NC(=O)/C=C\[C@H](C)OC(=O)C; database ids pubchem:10553647

See also: BGC0000995